Candidate Homo sapiens genes, from OCR of the figure and alias matching: PLCB1, WAS, PLCB4, PLCE1, PLCD3, PLCD1, PLCG2, PLCB3, TUBE1, PLCD4, PLCB2, PLCZ1, PLCG1

Caption: Model of the arrest of pollen-tube growth by self-S-RNase in Pyrus pyrifolia. PLC in pollen tube, located at pollen tube apices, cleaves PIP2 to IP3 and DAG (1,2-Diacylglycerol). Inositol 1,4,5-trisphosphate stimulates extracellular free-Ca2+ influx through Ca2+ channels, maintaining the Ca2+ gradient. If the activity of the special apical tube PLC is blocked by self-S-RNase, the concentration of IP3 decreases at the apex. In addition to the inhibition of PLC activity, the expression of PLC gene was also inhibited by unknown factors. As a result, the activity of Ca2+ channels is suppressed, and extracellular free-Ca2+ influx decreases. Additionally, the high Ca2+ gradient at the tip cannot be generated and maintained (). Therefore, the pollen tube eventually stops growing. concluded that the style rejected incompatible pollen through S-RNase degrading the RNA, which was shown to be essential for the SI response, but the procession is at the late stage after major cellular dismantling of incompatible pollen tubes. In this self-incompatible model, the PLC activity and expression in the non-compatible pollen tube coincide with the behavior of the PLC between plant and pathogen. Type T symbol represents inhibition of PLC enzyme activity. Broken and solid lines represent negative and positive regulatory activities, respectively. Red ellipse represents an unknown factor that inhibits PLC gene expression.
Paper: PLC-Mediated Signaling Pathway in Pollen Tubes Regulates the Gametophytic Self-incompatibility of Pyrus Species. Haiyong Qu, et al. Front Plant Sci. 2017;8:1164. PMC5498517, F10
Pathway figure: The arrest of pollen-tube growth by self-S-RNase in Pyrus pyrifolia
